OR2AT4 (Homo sapiens): relations recorded in Comparative Toxicogenomics Database

OR2AT4 is affected by S-(1,2-dichlorovinyl)-L-cysteine [PMID 35811015]; aflatoxin B1 [PMID 27153756]; cadmium atom [PMID 24376830]; lipopolysaccharide [PMID 35811015]; malathion [PMID 37047231].